Curated chemical-gene interactions, Comparative Toxicogenomics Database
Organism: Rattus norvegicus

Interactions in context:
- the compound inhibits the reaction [Thioacetamide results in increased expression of ACTA2 protein] (PMID 29738702)
- the compound inhibits the reaction [Trinitrobenzenesulfonic Acid results in increased expression of AGER protein] (PMID 33412153)
- the compound inhibits the reaction [Thioacetamide results in decreased expression of ALB protein] (PMID 29738702)
- the compound inhibits the reaction [Trinitrobenzenesulfonic Acid results in increased expression of ARRB1 mRNA] (PMID 24637189)
- the compound inhibits the reaction [Trinitrobenzenesulfonic Acid results in increased expression of ARRB1 protein] (PMID 24637189)
- the compound inhibits the reaction [Acetic Acid results in increased expression of BAX mRNA] (PMID 29518435)
- the compound inhibits the reaction [Acetic Acid results in decreased expression of BCL2 mRNA] (PMID 29518435)
- the compound inhibits the reaction [Trinitrobenzenesulfonic Acid results in decreased expression of BCL2 protein] (PMID 33412153)
- the compound inhibits the reaction [Trinitrobenzenesulfonic Acid results in increased expression of BCL2 mRNA] (PMID 24637189)
- the compound inhibits the reaction [Trinitrobenzenesulfonic Acid results in increased expression of BCL2 protein] (PMID 24637189)
- the compound inhibits the reaction [Acetic Acid results in increased expression of CASP3 mRNA] (PMID 29518435)
- the compound inhibits the reaction [Thioacetamide affects the expression of CASP3 protein] (PMID 29738702)
- the compound inhibits the reaction [Trinitrobenzenesulfonic Acid results in increased activity of and results in increased cleavage of CASP3 protein] (PMID 33412153)
- the compound inhibits the reaction [Acetic Acid results in decreased expression of DUSP1 mRNA] (PMID 35122774)
- the compound inhibits the reaction [Thioacetamide results in increased activity of GPT protein] (PMID 29738702)
- the compound inhibits the reaction [Trinitrobenzenesulfonic Acid results in increased expression of HMGB1 protein] (PMID 33412153)
- the compound inhibits the reaction [Trinitrobenzenesulfonic Acid results in decreased expression of HMOX1 protein] (PMID 33412153)
- the compound inhibits the reaction [Acetic Acid results in decreased expression of IL10 protein] (PMID 35122774)
- the compound inhibits the reaction [Trinitrobenzenesulfonic Acid results in decreased expression of IL10 protein] (PMID 33412153)
- [allicin co-treated with the compound] inhibits the reaction [Trinitrobenzenesulfonic Acid results in increased expression of IL1B mRNA] (PMID 25729217)
- [allicin co-treated with the compound] inhibits the reaction [Trinitrobenzenesulfonic Acid results in increased expression of IL1B protein] (PMID 25729217)
- the compound inhibits the reaction [Acetic Acid results in increased expression of IL1B mRNA] (PMID 29518435)
- the compound inhibits the reaction [Acetic Acid results in increased expression of IL1B protein] (PMID 29518435)
- the compound inhibits the reaction [Trinitrobenzenesulfonic Acid results in increased expression of IL1B mRNA] (PMID 25729217)
- the compound inhibits the reaction [Trinitrobenzenesulfonic Acid results in increased expression of IL1B protein] (PMID 25729217)
- [allicin co-treated with the compound] inhibits the reaction [Trinitrobenzenesulfonic Acid results in decreased secretion of IL4 protein] (PMID 25729217)
- the compound inhibits the reaction [Acetic Acid results in increased expression of IL6 protein] (PMID 35122774)
- the compound inhibits the reaction [Acetic Acid results in increased phosphorylation of JAK2 protein] (PMID 35122774)
- the compound inhibits the reaction [Acetic Acid results in increased expression of MAPK14 mRNA] (PMID 29518435)
- the compound inhibits the reaction [Acetic Acid results in increased activity of MPO protein] (PMID 29518435)
- the compound inhibits the reaction [Trinitrobenzenesulfonic Acid results in increased activity of MPO protein] (PMID 30365937, 33412153)
- the compound inhibits the reaction [Acetic Acid results in increased expression of MTOR mRNA] (PMID 35122774)
- the compound inhibits the reaction [Trinitrobenzenesulfonic Acid results in increased phosphorylation of MTOR protein] (PMID 33412153)
- the compound inhibits the reaction [Trinitrobenzenesulfonic Acid affects the expression of NFE2L2 protein] (PMID 33412153)
- the compound inhibits the reaction [Acetic Acid results in increased expression of NOS2 mRNA] (PMID 29518435)
- the compound inhibits the reaction [Acetic Acid results in decreased expression of NR0B2 mRNA] (PMID 35122774)
- the compound inhibits the reaction [Trinitrobenzenesulfonic Acid results in increased expression of OPRD1 mRNA] (PMID 24637189)
- the compound inhibits the reaction [Trinitrobenzenesulfonic Acid results in increased expression of OPRD1 protein] (PMID 24637189)
- the compound inhibits the reaction [Acetic Acid results in decreased expression of PPARGC1A mRNA] (PMID 35122774)
- the compound inhibits the reaction [Acetic Acid results in increased expression of PTGS2 protein] (PMID 29518435)
- the compound inhibits the reaction [Acetic Acid results in increased expression of RELA protein] (PMID 35122774)
- the compound inhibits the reaction [Trinitrobenzenesulfonic Acid results in increased phosphorylation of RELA protein] (PMID 33412153)
- the compound inhibits the reaction [Acetic Acid results in decreased expression of SIRT1 mRNA] (PMID 35122774)
- the compound inhibits the reaction [Acetic Acid results in increased expression of SOCS3 mRNA] (PMID 35122774)
- the compound inhibits the reaction [Thioacetamide results in increased expression of SPP1 protein] (PMID 29738702)
- the compound inhibits the reaction [Trinitrobenzenesulfonic Acid results in increased expression of SQSTM1 protein] (PMID 33412153)
- the compound inhibits the reaction [Acetic Acid results in increased phosphorylation of STAT3 protein] (PMID 35122774)
- the compound inhibits the reaction [Thioacetamide results in increased expression of TGFB1 protein] (PMID 29738702)
- [allicin co-treated with the compound] inhibits the reaction [Trinitrobenzenesulfonic Acid results in increased expression of TNF protein] (PMID 25729217)
- the compound inhibits the reaction [Acetic Acid results in increased expression of TNF protein] (PMID 29518435, 35122774)
- the compound inhibits the reaction [Thioacetamide results in increased expression of TNF protein] (PMID 29738702)
- the compound inhibits the reaction [Trinitrobenzenesulfonic Acid results in increased expression of TNF protein] (PMID 25729217, 33412153)
- the compound inhibits the reaction [Acetic Acid results in increased expression of VEGFA mRNA] (PMID 29518435)

Effects on cell and tissue processes:
- the compound inhibits the reaction [Thioacetamide results in increased apoptotic process], in Liver (PMID 29738702)
- [1,2-bis(2,4,6-tribromophenoxy)ethane affects cellular metabolic process] which results in increased abundance of the compound, in Serum (PMID 38969211)
- the compound inhibits the reaction [Acetic Acid results in decreased glutathione biosynthetic process], in Colon (PMID 29518435)
- the compound inhibits the reaction [Thioacetamide results in decreased glutathione biosynthetic process], in Liver (PMID 29738702)
- the compound inhibits the reaction [[Trinitrobenzenesulfonic Acid affects glutathione metabolic process] which results in decreased abundance of Glutathione], in Colon (PMID 33412153)
- the compound inhibits the reaction [Trinitrobenzenesulfonic Acid results in decreased glutathione peroxidase activity], in Colon (PMID 33412153)
- the compound inhibits the reaction [Trinitrobenzenesulfonic Acid results in increased inflammatory response], in Colon (PMID 33412153)
- the compound inhibits the reaction [Thioacetamide results in increased L-aspartate:2-oxoglutarate aminotransferase activity], in Serum (PMID 29738702)
- the compound inhibits the reaction [Acetic Acid results in increased leukocyte migration involved in inflammatory response], in Colon (PMID 35122774)
- the compound inhibits the reaction [Acetic Acid results in increased lipid catabolic process], in Colon (PMID 29518435)
- the compound inhibits the reaction [Thioacetamide results in increased lipid catabolic process], in Liver (PMID 29738702)
- the compound inhibits the reaction [[Trinitrobenzenesulfonic Acid affects lipid catabolic process] which results in increased abundance of Malondialdehyde], in Colon (PMID 33412153)
- the compound inhibits the reaction [Acetic Acid results in increased necrotic cell death], in Colon (PMID 35122774)
- the compound inhibits the reaction [Acetic Acid results in increased nitric oxide biosynthetic process], in Colon (PMID 29518435)

Compound: Mesalamine (MeSH D019804)
